MNXR197298: reaction in the MetaNetX namespace

Reaction: sphing-4-enine (MNXM1364421) + tetracosanoate (MNXM3297) = N-tetracosanoyl-sphing-4-enine (MNXM1369607) + H2O (WATER)
Mass and charge balanced.
Compounds:
- sphing-4-enine (MNXM1364421; chebi:57756), C18H38NO2, charge 1, SMILES CCCCCCCCCCCCC/C=C/[C@@H](O)[C@@H]([NH3+])CO
- tetracosanoate (MNXM3297; chebi:31014), C24H47O2, charge -1, SMILES CCCCCCCCCCCCCCCCCCCCCCCC(=O)[O-]
- N-tetracosanoyl-sphing-4-enine (MNXM1369607; chebi:72965), C42H83NO3, charge 0, SMILES CCCCCCCCCCCCC/C=C/[C@@H](O)[C@H](CO)NC(=O)CCCCCCCCCCCCCCCCCCCCCCC
- H2O (WATER; mnx:WATER), H2O, charge 0, SMILES [H]O[H]

The same reaction in each source database:
- Rhea 41283: N-tetracosanoyl-sphing-4-enine + H2O = tetracosanoate + sphing-4-enine
